Pathway figure: Interaction between the PPARA signaling pathway and HCV core protein
Paper: Hepatitis C virus core protein modulates several signaling pathways involved in hepatocellular carcinoma. Shahab Mahmoudvand, et al. World J Gastroenterol. 2019 Jan 7;25(1):42-58. PMC6328967, F6
Automatic matches of the figure's words to Homo sapiens gene names (unchecked): PPARA, RXRA, RXRB, RXRG, CRK, MAPK14, MAPK1, AIMP2, GRAP2, AHSA1, POLDIP2, MAPK11, MAPK12, MAPK13, PPARD, PPARG, HYCC1

Caption: Interaction between the PPARα signaling pathway and HCV core protein. HCV core protein can directly and indirectly activate PPARα, and PPARα activation increases liver triglyceride accumulation, leading to hepatic steatosis. See the text for more details. PPARα: Peroxisome proliferator-activated receptor α; ROS: Receptor tyrosine kinase c-ros oncogene 1; RXR: Retinoid X receptor; PPRE: Peroxisome proliferator hormone response elements.
